Pathway figure: Relationship of canonical NFKB signaling pathway and cardiovascular diseases
Paper: Targeting NF-κB Signaling with Natural Products: A Promising Therapeutic Strategy for Cardiovascular Diseases. Rui Liu, et al. Biomolecules. 2026 Apr;16(4). PMC13113022, F1
Automatic matches of the figure's words to Homo sapiens gene names (unchecked): ICAM1, VCAM1, MYD88, TLR4, EGF

Caption: The relationship of canonical NF-κB signaling pathway and cardiovascular diseases. This figure shows three steps about the relationship between the canonical NF-κB pathway and cardiovascular diseases. First, oxidized low-density lipoproteins (ox-LDLs) and lipopolysaccharides (LPSs) affect endothelial cells and macrophages to start signaling. Then, the TLR4/MyD88-dependent axis transmits signaling, activates IKKβ, phosphorylates and degrades IκBα. p65 nuclear translocation happens. Activated NF-κB boosts adhesion molecules and chemokines. They drive immune cell recruitment, vessel lining damage, and artery clogging. These are the key steps in heart disease development
